MNXR134409: reaction in the MetaNetX namespace

Reaction: 3-phosphonopyruvate (MNXM1215) = 2-amino-3-phosphonopropanoic acid (MNXM5455)
Not balanced or not checked.
Compounds:
- 3-phosphonopyruvate (MNXM1215; chebi:71402), C3H3O6P, charge -2, SMILES O=C([O-])C(=O)CP(=O)([O-])O
- 2-amino-3-phosphonopropanoic acid (MNXM5455; chebi:28388), C3H8NO5P, charge 0, SMILES NC(CP(=O)(O)O)C(=O)O

The same reaction in each source database:
- ModelSEED rxn02846: 3-Phosphonopyruvate = Phosphonoalanine
